Relations of Homo sapiens CSNK2A2 in PhosphoSitePlus, through Pathway Commons

CSNK2A2 changes the state of CTNNB1 [PMID 12027456, 12432063, 19141652, 21983960, 27251275, 38041178].
CSNK2A2 controls phosphorylation of CCNH [PMID 12140753, 18187866, 18452278, 18669648, 18691976, 19369195 and 27 more]; CDC37 [PMID 12930845, 18566753, 18922470, 19362540, 19413330, 20068231 and 24 more]; CSNK2B [PMID 1939094, 8269941, 12032843, 18691976, 19369195, 19651622 and 5 more]; CTNNB1 [PMID 12027456, 12432063, 19141652, 21983960, 27251275, 38041178]; HSF1 [PMID 12659875, 35080342]; NKX3-1 [PMID 16581776, 23129228]; SMC3 [PMID 15302935, 15737063, 16964243, 17525332, 18442975, 18452278 and 30 more]; SRPK1 [PMID 12565829, 18452278, 18669648, 18691976, 19276368, 19413330 and 25 more]; SUZ12 [PMID 18220336, 18452278, 19276368, 19413330, 20164059, 20686112 and 13 more]; TP73 [PMID 18174154, 18418051, 25379016]; TYMS [PMID 20199796, 20430630]; XRCC1 [PMID 15066279, 15367657, 18452278, 19690332, 20363803, 21406692 and 8 more].